probable enoyl-CoA hydratase/isomerase (PA0744)

Organism: Pseudomonas aeruginosa PAO1
Location: Cytoplasmic
General function: metabolic process
Specific function: catalytic activity

Reactions:
D-3-HYDROXYACYL-COA => TRANS-D2-ENOYL-COA + Water
D-3-HYDROXYACYL-COA => Cis-2-enoyl-CoAs + Water
L-3-HYDROXYACYL-COA => TRANS-D2-ENOYL-COA + Water
Long-Chain-3S-Hydroxyacyl-CoAs => Long-Chain-Trans-23-Dehydroacyl-CoA + Water

Gene Ontology:
Function: catalytic activity
Process: metabolic process